Organism: Homo sapiens
Source: PhosphoSitePlus regulatory sites

Modified sites with a known effect (1):
- T242 phosphorylation: PGSSCSPtPPPVPRR | function: molecular association, regulation | protein binding: RAB5A (induced); GAPVD1 (induced) | PMID 31358736

Protein: NCKIPSD (NCK interacting protein with SH3 domain)
Protein type: Adaptor/scaffold; Motility/polarity/chemotaxis; Oncoprotein
UniProt: Q9NZQ3
